A compound

Pathways:
Amoebiasis (map05146)

Name of this compound: Gelatine
KEGG compound C01498
Also called: Gelatin

Comment:
Same as: D00115

Cross-references:
PubChem: 4667
ChEBI: 5291
J-GLOBAL: J203.765C
